Automatic matches of the figure's words to Homo sapiens gene names (unchecked): HIF1A, FOXO1, EOMES, ULK1, ATG7

Caption: Schematic diagram showing that IL-2(Rapa+)/T with weak mTORC1/S6K (weak yang) but strong AMPK (yin) signaling become T-cell memory via activation of the (yin) FOXO1-TCF1-Eomes transcriptional pathway and the (yin) AMPK-ULK1-ATG7 metabolic axis, whereas IL-2/T-cells with strong mTOC1/S6K1 (yang) signaling differentiate into effector T-cells via activation of the (yang) T-bet transcriptional and the (yang) HIF-1α metabolic pathways. In the figure, red color part represents yang controlling cell growth, differentiation and functional effect, and using glycolysis for cell metabolic energy while blue color part represents yin regulating cell quiescence, and using FAO for cell metabolic energy.
Paper: The Energy Sensor AMPKα1 Is Critical in Rapamycin-Inhibition of mTORC1-S6K-Induced T-cell Memory. Anjuman Ara, et al. Int J Mol Sci. 2022 Jan;23(1):37. PMC8744613, F6
Pathway figure: Energy Sensor AMPKA1 Is Critical in Rapamycin-Inhibition of mTORC1-S6K-Induced T-cell Memory
